O-phospho-L-threonine + L-aspartate = N(3)-1,2-dicarboxyethyl-diaminobutanoate + phosphate + H(+)
Rhea reaction RHEA:81187

Left side:
- O-phospho-L-threonine [O-phosphonato-L-threonine(2−)]: CHEBI:58675; formula C4H8NO6P, charge -2; SMILES C[C@@H](OP(=O)([O-])[O-])[C@H]([NH3+])C(=O)[O-]
- L-aspartate [L-aspartate(1−)]: CHEBI:29991; formula C4H6NO4, charge -1; SMILES [NH3+][C@@H](CC(=O)[O-])C(=O)[O-]
Right side:
- N(3)-1,2-dicarboxyethyl-diaminobutanoate [N3-1,2-dicarboxyethyl-diaminobutanoate]: CHEBI:229740; formula C8H12N2O6, charge -2; SMILES C[C@@H]([NH2+]C(CC(=O)[O-])C(=O)[O-])[C@H](N)C(=O)[O-]
- phosphate [hydrogenphosphate]: CHEBI:43474; formula HO4P, charge -2; SMILES O=P([O-])([O-])O
- H(+) [hydron]: CHEBI:15378; formula H, charge 1; SMILES [H+]
Reaction SMILES (left to right): C[C@@H](OP(=O)([O-])[O-])[C@H]([NH3+])C(=O)[O-].[NH3+][C@@H](CC(=O)[O-])C(=O)[O-]>>C[C@@H]([NH2+]C(CC(=O)[O-])C(=O)[O-])[C@H](N)C(=O)[O-].O=P([O-])([O-])O.[H+]
Status: approved, chemically balanced.
Cross-references: MetaCyc RXN-24619

Literature: PMID:38456538
